Ing2 (MGI:MGI:1916510)
Organism: Mus musculus
Type: Gene Ontology causal activity model

Annotated activities:
- Ing2 acts causally upstream of or within positive regulation of DNA-templated transcription [PMID 16098148]
- Ing2 acts causally upstream of or within negative regulation of apoptotic signaling pathway [PMID 21124965]